Kidney development

Organism: Homo sapiens
Source: Reactome R-HSA-9830369; GO: kidney development (GO:0001822)

Kidney development begins at embryonic day 8.5 (E8.5) in mouse embryos, a time after gastrulation and formation of the intermediate mesoderm (reviewed in Marcotte et al. 2014, Smyth 2021, Schnell et al. 2022). Renal progenitors are specified within the intermediate mesoderm in the region between the 6th and 8th somites. The nephric duct then begins to form by mesenchymal to epithelial transitions of the renal progenitors and grows caudally to fuse with the bladder and urethra primordium (cloaca). The nephric duct induces the formation of mesonephric tubules in the adjacent nephric cord which form the mesonephros, an embryonic kidney in mammals that regresses and is supplanted by the metanephros. (In anamniotes such as frogs and fish, the mesonephros is the adult kidney and no metanephros forms.)
In mammals, the metanephros is initiated as the caudal region of the nephric cord forms metanephric mesenchyme which then interacts with the nephric duct to induce formation of the ureteric bud, the progenitor of the ureter. Branching of the ureteric bud forms ureter tips which induce nephron formation in the surrounding metanephric mesenchyme (reviewed in El-Dahr et al. 2008, O'Brien and McMahon 2014, Desgrange and Cereghini 2015, Chambers and Wingert 2020, Schnell et al. 2022).
Induction of kidney development in the intermediate mesoderm occurs by incompletely characterized signals from the adjacent ectoderm and lateral plate mesoderm. Notably, BMP activity from the lateral plate mesoderm can induce expression of the renal markers Pax2 and Lhx1.
Foxc1 and Foxc2 expressed in the paraxial mesoderm repress Lhx1 and prevent over-expansion of the intermediate mesoderm (Wilm et al. 2004). Conversely, Nodal signaling maintains Pax2 expression and prevents over-expansion of the paraxial mesoderm (Fleming et al. 2013). The rostral-caudal position of renal development appears to specified by the rostral-caudal gradient of retinoic acid acting through HoxB4 (Preger-Ben Noon et al. 2009) and limited caudally by HoxA6.
The combined expression of Pax2, Pax8, Lhx1, and Gata3 is the earliest observed marker of the renal lineage and these transcription factors, together with Emx2, form a self-reinforcing module that drives formation of the nephric duct. Nephronectin (Npnt) from the nephric duct interacts with integrin alpha8/beta1 (Itga8) on the metanephric mesenchyme and Ret located on the nephric duct interacts with Gdnf secreted by the metanephric mesenchyme to regulate formation and branching of the ureteric bud (reviewed in Marcotte et al. 2014). Signals from the tips of the ureteric bud then induce epithelialization of the metanephric mesenchyme and formation of nephrons, the basic filtration units of the kidney comprising the glomerulus, the proximal tubule, the loop of Henle, and the distal tubule (reviewed in Desgrange and Cereghini 2015). Canonical Wnt signaling from the ureteric bud appears to be the main inductive event: Wnt9b activates Wnt4 expression to epithelialize mesenchymal pre-tubular aggregates and Wnt9b also supports expression of Six2 to maintain a nephron progenitor pool in the cap mesenchyme.
Congenital anomalies of the kidney and urinary tract (CAKUT) comprise about 30% of antnatal congenital abnormalities and cause the majority of chronic kidney disease in children (reviewed in Costigan and Rosenblum 2022). Knowledge gained from studying kidney development is being used to generate kidney organoids in vitro with a goal of producing transplantable kidney tissue (reviewed in Kalejaiye et al. 2022, Safi et al. 2022, Trush and Takasato 2022, Shi et al. 2023).
Evidence (PubMed): 18287399, 36120564, 22942910, 36311696, 19906853, 33092489, 15196959, 26969971, 19615554, 35785592, 22550230, 35869368, 37460630, 23533180, 19439491, 25194660, 36423515, 24104595, 26378582, 33820620

Parent pathway: Developmental Biology
Contains the pathways:
- Nephron development
- Formation of the nephric duct
- Formation of the ureteric bud

Members (sub-pathways included) (46): BMP4, CTNNB1, DLL1, EMX2, EYA1, FGF2, FOXC1, FOXC2, GATA3, GDNF, GFRA1, GREM1, HNF1B, HNF4A, HOXA11, HOXA6, HOXB4, HOXC11, HOXD11, ID4, IRX1, IRX2, ITGA8, ITGB1, JAG1, LFNG, LHX1, MECOM, NPNT, OSR1, PAX2, PAX8, PCDH19, PLAC8, POU3F3, RET, ROBO2, SALL1, SIX1, SIX2, SLIT2, WFDC2, WNT11, WNT4, WNT9B, WT1